ginkgolic acid
Homo sapiens, Comparative Toxicogenomics Database, MeSH C112485

Ginkgolic acid results in decreased expression of protein:
- IGF1R, MMP2, SNAI2, VIM (PMID 33508304)
- BCL2, SQSTM1 (PMID 34132136)

Ginkgolic acid results in decreased phosphorylation of protein:
- AKT1, MTOR, PIK3R1 (PMID 34132136)

Ginkgolic acid results in increased expression of protein:
- BAX, BECN1 (PMID 34132136)
- CDH1 (PMID 33508304)

Ginkgolic acid results in increased cleavage of protein:
- CASP3 (PMID 34132136)

Ginkgolic acid results in increased lipidation of protein:
- MAP1LC3B (PMID 34132136)

Interactions in context:
- [ginkgolic acid affects the activity of ABCB1 protein] which results in increased abundance of Daunorubicin (PMID 18204840)
- ginkgolic acid affects the localization of and results in decreased sumoylation of IGF1R protein (PMID 33508304)
- ginkgolic acid inhibits the reaction [Tretinoin results in increased expression of ITGAM] (PMID 24819975)
- ginkgolic acid inhibits the reaction [Tretinoin results in increased expression of RUNX2 mRNA] (PMID 24819975)
- ginkgolic acid inhibits the reaction [Tretinoin results in increased expression of SP7 mRNA] (PMID 24819975)
- ginkgolic acid inhibits the reaction [Tretinoin results in increased expression of SPP1 mRNA] (PMID 24819975)

Effects on cell and tissue processes:
- ginkgolic acid results in decreased apoptotic process, in Endometrium, Cell Line, Tumor (PMID 34132136)
- ginkgolic acid results in decreased autophagy, in Endometrium, Cell Line, Tumor (PMID 34132136)
- ginkgolic acid analog results in increased cell death, in HEK293 Cells (PMID 24998427)
- ginkgolic acid analog results in increased cell death, in HeLa Cells (PMID 24998427)
- ginkgolic acid results in decreased cell migration, in Stomach, Cell Line, Tumor (PMID 33508304)
- SNAI2 protein inhibits the reaction [ginkgolic acid results in decreased cell migration], in Stomach, Cell Line, Tumor (PMID 33508304)
- [SUMO1 protein co-treated with UBE2I protein co-treated with IGF1R protein] inhibits the reaction [ginkgolic acid results in decreased cell migration], in Stomach, Cell Line, Tumor (PMID 33508304)
- ginkgolic acid inhibits the reaction [Tretinoin affects cell population proliferation], in Bone and Bones, Cell Line, Tumor (PMID 24819975)
- ginkgolic acid inhibits the reaction [Tretinoin results in decreased cell population proliferation], in HL-60 Cells (PMID 24819975)
- ginkgolic acid inhibits the reaction [Tretinoin results in decreased cell population proliferation], in Blood, Cell Line, Tumor (PMID 24819975)
- ginkgolic acid results in decreased cell population proliferation, in Endometrium, Cell Line, Tumor (PMID 34132136)
- [ginkgolic acid results in decreased cell population proliferation] which results in decreased expression of MKI67 protein, in Endometrium, Cell Line, Tumor (PMID 34132136)
- ginkgolic acid results in decreased cellular metabolic process, in Stomach, Cell Line, Tumor (PMID 33508304)
- ginkgolic acid results in decreased cellular metabolic process, in Endometrium, Cell Line, Tumor (PMID 34132136)
- SNAI2 protein inhibits the reaction [ginkgolic acid results in decreased cellular metabolic process], in Stomach, Cell Line, Tumor (PMID 33508304)
- [SUMO1 protein co-treated with UBE2I protein co-treated with IGF1R protein] inhibits the reaction [ginkgolic acid results in decreased cellular metabolic process], in Stomach, Cell Line, Tumor (PMID 33508304)
- ginkgolic acid results in decreased epithelial to mesenchymal transition, in Stomach, Cell Line, Tumor (PMID 33508304)
- SNAI2 protein inhibits the reaction [ginkgolic acid results in decreased epithelial to mesenchymal transition], in Stomach, Cell Line, Tumor (PMID 33508304)
- [SUMO1 protein co-treated with UBE2I protein co-treated with IGF1R protein] inhibits the reaction [ginkgolic acid results in decreased epithelial to mesenchymal transition], in Stomach, Cell Line, Tumor (PMID 33508304)
- ginkgolic acid results in decreased protein sumoylation, in Stomach, Cell Line, Tumor (PMID 33508304)
